Pathway figure: TLR signaling pathways
Paper: Receptors, Mediators, and Mechanisms Involved in Bacterial Sepsis and Septic Shock. Edwin S. Van Amersfoort, et al. Clin Microbiol Rev. 2003 Jul;16(3):379-414. PMC164216, F5
Automatic matches of the figure's words to Homo sapiens gene names (unchecked): LTA, TLR2, TLR4, MYD88, TRAF6, TAB1

Caption: TLR signaling pathways. The shared signaling pathway for TLR2 and TLR4 is depicted. IRAK, IL-1R-associated kinase; TRAF6, tumor necrosis factor receptor-associated factor 6; TAK1, transforming growth factor β-activated kinase; TAB1, TAK1-binding protein; NIK, NF-κB-inducing kinase; MKK, mitogen-activated protein kinase kinase; JNK, c-Jun N-terminal kinase; IKK, IκB kinase; AP-1, activator protein 1.
